A biochemical reaction

Equation:
5-Hydroxyectoine + H2O <=> (2S,3S)-2-Acetamido-3-hydroxy-4-aminobutyrate

Substrate-product pairs:
- 5-Hydroxyectoine / (2S,3S)-2-Acetamido-3-hydroxy-4-aminobutyrate (RC02661)

Pathways:
- Glycine, serine and threonine metabolism (map00260)
- Microbial metabolism in diverse environments (map01120)

The reaction described above: 5-hydroxyectoine aminohydrolase
KEGG reaction R13638

Enzymes:
- ectoine hydrolase (EC 3.5.4.44)

Orthologs:
- ectoine hydrolase (doeA, K15783)

References:
- Mais CN et al. Degradation of the microbial stress protectants and chemical chaperones ectoine  and hydroxyectoine by a bacterial hydrolase-deacetylase complex. J Biol Chem 295:9087-9104 (2020) PMID:32404365
